Organism: Homo sapiens
Source: UniProt family, subfamily

Members (5):
- DYRK1A, DYRK1B, DYRK2, DYRK3, DYRK4

Category: MNB/DYRK